GMP biosynthesis via salvage pathway in Pectobacterium carotovorum subsp. carotovorum (strain PC1)

Class: Purine metabolism

Sub-pathway: GMP from guanine
Step 1 of 1: Xanthine-guanine phosphoribosyltransferase, gene gpt (PC1_3289), UniProt C6DCY0, EC 2.4.2.-, 2.4.2.22
  guanine + 5-phospho-alpha-D-ribose 1-diphosphate => GMP + diphosphate [RHEA:25424]
  xanthine + 5-phospho-alpha-D-ribose 1-diphosphate => XMP + diphosphate [RHEA:10800]
  hypoxanthine + 5-phospho-alpha-D-ribose 1-diphosphate => IMP + diphosphate [RHEA:17973]
  Cofactors: Mg(2+)
  Location: Cell inner membrane; Peripheral membrane protein
  Evidence for the pathway: by sequence model
